Caprolactam degradation (pathway)

ModelSEED model template for Gram-negative bacteria, version 7. Each reaction is followed by the functional roles that bring it into a model.

H2O + Cylamic acid <=> Sulfate + Cyclohexanamine (rxn01866; conditional)
H2O + O2 + Cyclohexanamine => NH3 + H2O2 + Cyclohexanone (rxn01600; conditional)
NADH + H+ + Cyclohexanone <=> NAD + Hexalin (rxn01597; conditional)
NAD + trans-1,2-Cyclohexanediol <=> NADH + H+ + 2-Hydroxycyclohexan-1-one (rxn02348; conditional)
NAD + 2-Hydroxycyclohexan-1-one <=> NADH + H+ + Cyclohexan-1,2-dione (rxn02347; conditional)
H+ + 6-Oxohexanoate <=> H2O + Cyclohexan-1,2-dione (rxn03456; conditional)
H2O + epsilon-Caprolactam <=> Epsilcapramine (rxn03657; conditional)
2-Oxoglutarate + Epsilcapramine <=> L-Glutamate + 6-Oxohexanoate (rxn03797; conditional)
H2O + NADP + 6-Oxohexanoate <=> NADPH + 2 H+ + Adipate (rxn03455; conditional)
ATP + CoA + Adipate => PPi + AMP + Adipyl-CoA (rxn04753; conditional)
H+ + N-Cyclohexylformamide <=> H2O + Cyclohexyl isocyanide (rxn04023; conditional)
NAD + cis-Cyclohexane-1,2-diol <=> NADH + H+ + 2-Hydroxycyclohexan-1-one (rxn04471; conditional)
NADPH + O2 + H+ + 2-Hydroxycyclohexan-1-one => H2O + NADP + 1-Oxa-2-oxo-3-hydroxycycloheptane (rxn04472; conditional)
H2O + N-Cyclohexylformamide <=> Formate + Cyclohexanamine (rxn04749; conditional)
FAD + H+ + Adipyl-CoA <=> FADH2 + 5-Carboxy-2-pentenoyl-CoA (rxn04752; conditional)
NADH + O2 + H+ + Cyclohexane => H2O + NAD + Hexalin (rxn04754; conditional)
NADPH + O2 + H+ + Cyclohexanone => H2O + NADP + 2-Oxepanone (rxn01598; conditional)
  requires: cyclohexanone monooxygenase OR Cyclohexanone monooxygenase (EC 1.14.13.22)
H2O + 2-Oxepanone <=> H+ + 6-Hydroxyhexanoate (rxn02663; conditional)
  requires: Gluconolactonase (EC 3.1.1.17)
NADP + 6-Hydroxyhexanoate <=> NADPH + H+ + 6-Oxohexanoate (rxn03546; conditional)
  requires: alcohol dehydrogenase (NADP+) (EC 1.1.1.2)
NAD + 6-Hydroxyhexanoate <=> NADH + H+ + 6-Oxohexanoate (rxn03595; conditional)